MNXR145367: L amino acid ser phe

Reaction: ATP (MNXM3) + L-serine (MNXM737787) + L-phenylalanine (MNXM741664) = ADP (MNXM40333) + Ser Phe (MNXM726632) + phosphate (MNXM9)
Not balanced or not checked.

The same reaction in each source database:
- BiGG LAAL26 (L amino acid ser phe): ADP C10H12N5O10P2 + H+ + Phosphate + Ser Phe C12H16N2O4 = ATP C10H12N5O13P3 + L-Phenylalanine + L-Serine
